Coenzyme A biosynthesis in Aquifex aeolicus (strain VF5)

Class: Cofactor biosynthesis

Sub-pathway: CoA from (R)-pantothenate
Step 1 of 5: Type III pantothenate kinase, gene coaX (aq_1924), UniProt O67753, EC 2.7.1.33
  (R)-pantothenate + ATP = (R)-4'-phosphopantothenate + ADP + H(+) [RHEA:16373]
  Cofactors: NH4(+), K(+)
  Location: Cytoplasm
  Function: Catalyzes the phosphorylation of pantothenate (Pan), the first step in CoA biosynthesis.
  Evidence for the pathway: by sequence model
Step 4 of 5: Phosphopantetheine adenylyltransferase, gene coaD (aq_253), UniProt O66614, EC 2.7.7.3
  (R)-4'-phosphopantetheine + ATP + H(+) = 3'-dephospho-CoA + diphosphate [RHEA:19801]
  Cofactors: Mg(2+)
  Location: Cytoplasm
  Function: Reversibly transfers an adenylyl group from ATP to 4'-phosphopantetheine, yielding dephospho-CoA (dPCoA) and pyrophosphate.
  Evidence for the pathway: by sequence model
Step 5 of 5: Dephospho-CoA kinase, gene coaE (aq_1985), UniProt O67792, EC 2.7.1.24
  3'-dephospho-CoA + ATP = ADP + CoA + H(+) [RHEA:18245]
  Location: Cytoplasm
  Evidence for the pathway: by sequence model
